MNXR117576: 23S rRNA (adenosine(1067)-2'-O)-methyltransferase

Reaction: S-adenosyl-L-homocysteine + H(+) + a 2-methyladenine37 in tRNA = S-adenosyl-L-methionine + adenosine1067 in 23S rRNA
Mass and charge balanced.
EC numbers: 2.1.1.230 (23S rRNA (adenosine(1067)-2'-O)-methyltransferase)

The same reaction in each source database:
- MetaCyc RXN-12464: S-adenosyl-L-methionine + adenosine1067 in 23S rRNA => 2-O-methyladenosine1067 in 23S rRNA + S-adenosyl-L-homocysteine + H+
